Roles of Kv1.3-channels in the activation pathway of cellular immunity in the respiratory tract and the development of chronic obstructive pulmonary disease (COPD)
Lymphocyte Kv1.3-channels in the pathogenesis of chronic obstructive pulmonary disease: novel therapeutic implications of targeting the channels by commonly used drugs. Itsuro Kazama, et al. Allergy Asthma Clin Immunol. 2016;12:60. PMC5129211, F1

Roles of Kv1.3-channels in the activation pathway of cellular immunity in the respiratory tract and the development of chronic obstructive pulmonary disease (COPD). In the initiation of mucosal immunity in the airways, bronchial or alveolar macrophages, which phagocytose smoke particles, humorally activate T-lymphocytes within the lamina propria of the respiratory mucosa. Kv1.3-channels expressed on T-lymphocytes stimulate their IL-2 production and cellular proliferation through the activation of calcineurin/NFAT signaling pathway. The overexpression of the channels over-stimulates such lymphocyte activity, which triggers the development of chronic obstructive pulmonary disease. Potential Kv1.3-channel inhibitors, such as CCBs, macrolides, statins and NSAIDs may be useful in the treatment of COPD. NFAT nuclear factor of activated T cells, CCB calcium channel blocker, NSAID nonsteroidal anti-inflammatory drug
